Vamp3 (MGI:MGI:1321389)
GO-CAM causal activity model. Organism: Mus musculus.

Annotated activities:
- Vamp3 acts causally upstream of or within Golgi to plasma membrane protein transport [mutant phenotype: PMID 20582536]
- Vamp3 acts causally upstream of or within cellular response to type II interferon [direct assay: PMID 19144319]
- Vamp3 acts causally upstream of or within calcium-ion regulated exocytosis (occurs in chromaffin cell) [mutant phenotype: PMID 15920476]
- Vamp3 has protein binding; input Trarg1 [physical interaction: PMID 26629404]
- Vamp3 has protein binding; input Stx3 [physical interaction: PMID 18505797]
- Vamp3 has protein binding; input Slc2a4 [physical interaction: PMID 26629404]
Other statements:
- Vamp3 (located in cytoplasmic vesicle) [direct assay: PMID 18505797]
- Vamp3 (located in perinuclear region of cytoplasm) [direct assay: PMID 26629404]
- Vamp3 (located in phagocytic vesicle) [direct assay: PMID 19144319]
- Vamp3 (located in plasma membrane) [direct assay: PMID 18505797]
- Vamp3 (located in recycling endosome) [sequence orthology: PMID 19061864]
- Vamp3 (located in secretory granule) [direct assay: PMID 18321981]